VHL (Homo sapiens): relations recorded in PhosphoSitePlus

VHL has its phosphorylation controlled by AURKA [PMID 16847331, 20637892, 23785518]; CDK1 [PMID 24719451, 27251275, 36813923]; CHEK2 [PMID 22071692]; CSNK1A1 [PMID 16847331, 20637892, 23785518]; CSNK2A1 [PMID 20637892, 26973240]; GSK3B [PMID 16847331, 20637892, 23749302, 27251275]; NEK1 [PMID 23255108].